Glycan: Type IB glycolipid
KEGG glycan G00039
Also called: (Gal)3 (Glc)1 (GlcNAc)1 (LFuc)1 (Cer)1

## Properties
- Mass: 997.9 (Cer)
- Composition: (Gal)3 (Glc)1 (GlcNAc)1 (LFuc)1 (Cer)1

## Pathways
- Glycosphingolipid biosynthesis - lacto and neolacto series (map00601)
- Metabolic pathways (map01100)

## Networks
- Blood group carbohydrate antigen biosynthesis (nt06035)

## Classification
- Lipids > SP  Sphingolipids > SP05 Neutral glycosphingolipids > SP0504 Galbeta1-3GlcNAcbeta1-3Galbeta1-4Glc- (Lacto series)
- Blood groups and carbohydrate antigens [br08110.html] > ABO blood group
- Glycan epitopes [br08111.html]

## Comment
- Same as: C06130

## References
- Larson G et al. Degradation of human intestinal glycosphingolipids by extracellular glycosidases from mucin-degrading bacteria of the human fecal flora. J Biol Chem 263:10790-8 (1988) PMID:3392043
